N-(2-ethylhexyl)-5-norbornene-2,3-dicarboxamide
Chrysemys picta, Comparative Toxicogenomics Database, MeSH C004371

Interactions in context:
- N-(2-ethylhexyl)-5-norbornene-2,3-dicarboxamide inhibits the reaction [[6-fluorotestosterone co-treated with Norgestrel] binds to and results in increased activity of AR protein] (PMID 33049310)
